Pathway figure: Gene network of the susceptibility pathways/GO terms
Paper: Identification of susceptibility pathways for the role of chromosome 15q25.1 in modifying lung cancer risk. Xuemei Ji, et al. Nat Commun. 2018;9:3221. PMC6089967, F2
Text mining of the figure suggests these Homo sapiens genes: EDNRB, CHRNB4, ASIC4, ADRA1A, CACNG2, CHRND, FSHR, CACNA1A, GRID2, SCN2A, KCNJ4, PLG, GABBR1, RYR2, TRPV1, KONDS, SCN2B, CHRNA3, ITPA, CACNB2, KCNE2, PRL, CFTR

Caption: Gene network of the susceptibility pathways/GO terms. Each node is a gene, which was the selected gene in our GWAS pathway analysis and is shown in Supplementary Data . The connecting lines are drawn if the two genes have a relationship such as co-expression, shared protein domain, physical interactions, co-localization, or pathway. The thickness of the lines represents the degree of similarity between two genes. Gene network is produced using GeneMANIA. a The network of KEGG neuroactive ligand receptor interaction pathway consists of 23 genes and only TRPV1 in the associated gene list identified by our GWAS enrichment was shown no direct relationship with other associated genes. b The network of gated channel activity GO term consists all of 22 genes identified by our GWAS enrichment. c The network of ion channel activity GO term consists all of 24 genes identified by our GWAS enrichment. d The network of cation channel activity GO term consists all of 22 genes identified by our GWAS enrichment. e The network of substrate-specific channel activity GO term consists all of 24 genes identified by our GWAS enrichment. f The network of cation transmembrane transporter activity GO term consists 29 and only SLC4A4 in the associated gene list genes identified by our GWAS enrichment was shown no direct relationship with other associated genes
